Reaction: Co(I)-[glycine betaine-specific corrinoid protein] (MNXM1563222) + glycine betaine (MNXM289) = methyl-Co(III)-[glycine betaine-specific corrinoid protein] (MNXM1563223) + N,N-dimethylglycine (MNXM464)
Not balanced or not checked.
Compounds:
- Co(I)-[glycine betaine-specific corrinoid protein] (MNXM1563222; rheaG:16947)
- glycine betaine (MNXM289; chebi:17750), C5H11NO2, charge 0, SMILES C[N+](C)(C)CC(=O)[O-]
- methyl-Co(III)-[glycine betaine-specific corrinoid protein] (MNXM1563223; rheaG:16948)
- N,N-dimethylglycine (MNXM464; chebi:58251), C4H9NO2, charge 0, SMILES C[NH+](C)CC(=O)[O-]

The same reaction in each source database:
- Rhea: Co(I)-[glycine betaine-specific corrinoid protein] + glycine betaine + H(+) = methyl-Co(III)-[glycine betaine-specific corrinoid protein] + N,N-dimethylglycine

Names: glycine betaine--corrinoid protein Co-methyltransferase
EC numbers: 2.1.1.376 (glycine betaine--corrinoid protein Co-methyltransferase)
Source identifiers: Rhea 65996
MetaNetX MNXR200837
